lnf (ZFIN:ZDB-GENE-070117-2158)
Organism: Danio rerio
Type: Gene Ontology causal activity model

Annotated activities:
- ZDB-GENE-070117-2158 acts causally upstream of or within ventricular system development [mutant phenotype: PMID 9007238]